Drug: Indium In 111 pentetreotide (USP)
KEGG drug D02108
Also called: OctreoScan (TN)

Properties:
Formula: C63H83N13O19S2. In. H
Exact mass: 1505.4487
Mol weight: 1506.37

Efficacy:
Diagnostic aid, Radioactive agent

Targets:
SSTR2
SSTR3
SSTR5

Pathways of the targets:
Neuroactive ligand-receptor interaction (hsa04080)
Gastric acid secretion (hsa04971)

Interactions:
DDI search

Classification:
Anatomical Therapeutic Chemical (ATC) classification > V VARIOUS > V09 DIAGNOSTIC RADIOPHARMACEUTICALS > V09I TUMOUR DETECTION > V09IB Indium (111In) compounds > V09IB01 Indium (111In) pentetreotide
Therapeutic category of drugs in Japan > 4  Agents affecting cellular function > 43  Radioactive drugs > 430  Radioactive drugs > 4300  Radioactive drugs
Target-based classification of drugs > G Protein-coupled receptors > Rhodopsin family > Somatostatin > SSTR2
Target-based classification of drugs > G Protein-coupled receptors > Rhodopsin family > Somatostatin > SSTR3
Target-based classification of drugs > G Protein-coupled receptors > Rhodopsin family > Somatostatin > SSTR5
New drug approvals in Japan [br08318.html] > Drugs with new active ingredients

Comment:
Therapeutic category: 4300
ATC code: V09IB01
Product: D02108<JP/US>

Cross-references:
CAS: 139096-04-1
PubChem: 7849169
LigandBox: D02108
